Text mining of the figure suggests these Homo sapiens genes: GCLC, UGCG, GOLGA4, LRRK2, CS

Caption: Potential mechanisms for genetic‐based investigational therapies for Parkinson's disease targeting α‐synuclein (SNCA), glucocerebrosidase (GBA), and leucine‐rich repeat kinase (LRRK2). Targeting SNCA: (1) reducing α‐synuclein production, (2) decreasing α‐synuclein aggregation, (3) enhancing autophagy, (4) reducing availability of extracellular aggregates, (5) inhibiting cellular uptake of α‐synuclein. Targeting the GBA pathway: (6) increasing glucocerebrosidase (GCase) activity, (7) modulating GBA‐related glycosphingolipids. Targeting LRRK2: (8) LRRK2 kinase inhibitors.
Paper: Targeted Therapies for Parkinson's Disease: From Genetics to the Clinic. S. Pablo Sardi, et al. Mov Disord. 2018 May;33(5):684-696. PMC6282975, F1
Pathway figure: Potential mechanisms for genetic‐based investigational therapies for Parkinson's disease targeting A‐synuclein (SNCA), glucocerebrosidase (GBA), and leucine‐rich repeat kinase (LRRK2)
